# TCA Cycle (Ubiquinol-6) (SMP0001022, PW001006)

Organism: Escherichia coli
Category: Metabolite Pathway / Metabolic

## Summary
The citric acid cycle (also named tricarboxylic acid (TCA) cycle or the Krebs cycle), is a collection of 9 enzyme-catalyzed chemical reactions that occur in all living cells undergoing aerobic respiration. The citric acid cycle itself was officially identified in 1937 by Hans Adolf Krebs, who received the Nobel Prize for this discovery in 1953. In eukaryotes, the citric acid cycle occurs in the mitochondria. In prokaryotes, the TCA cycle occurs in the cytoplasm. The TCA cycle starts with acetyl-CoA, which is the “fuel†for the entire cycle. This important molecule comes from the breakdown of glycogen (a stored form of glucose), fats, and many amino acids. At beginning, acetyl-CoA first transfers its 2-carbon acetyl group to the 4-carbon acceptor compound called oxaloacetate to form the 6-carbon compound (citrate) for which the cycle is named. The resulting citrate will have numbers of chemical transformations, whereby it loses one carboxyl group (leading to the 5-carbon compound called alpha-ketoglutarate) and then a second carboxyl group (leading to the 4-carbon compound called succinate). Succinate molecule is further oxidized to fumarate, then malate and finally oxaloacetate. The regeneration of the 4-carbon oxaloacetate, allows the TCA cycle to continue. Oxidation step generates energy that is transferring energy-rich electrons for NAD+ to form NADH in TCA cycle. Each acetyl group will generate 3 NADH in TCA cycle.

## Proteins
Aconitate hydratase 1 (acnA, P25516); lipoamide dehydrogenase (lpd, P0A9P0); succinate dehydrogenase, FeS subunit (sdhB, P07014); Fumarate hydratase class I, anaerobic (fumB, P14407); succinate:quinone oxidoreductase, FAD binding protein (sdhA, P0AC41); succinate dehydrogenase fumarate reductase, membrane anchor subunit (sdhD, P0AC44); succinate dehydrogenase (sdhC, P69054); Dihydrolipoyllysine-residue succinyltransferase component of 2-oxoglutarate dehydrogenase complex (sucB, P0AFG6); 2-oxoglutarate dehydrogenase E1 component (sucA, P0AFG3); Succinyl-CoA ligase [ADP-forming] subunit alpha (sucD, P0AGE9); Succinyl-CoA ligase [ADP-forming] subunit beta (sucC, P0A836); Fumarate hydratase class I, aerobic (fumA, P0AC33); Isocitrate dehydrogenase [NADP] (icd, P08200); Fumarate hydratase class II (fumC, P05042); Malate:quinone oxidoreductase (mqo, P33940); Citrate synthase monomer (gltA, P0ABH7); Malate dehydrogenase (mdh, P61889); Aconitate hydratase 2 (acnB, P36683)

## Metabolites
Acetyl-CoA; Adenosine diphosphate; Adenosine triphosphate; Carbon dioxide; Citric acid; Coenzyme A; D-threo-Isocitric acid; Fumaric acid; Hydrogen Ion; Hydroquinone; L-Malic acid; NAD; NADH; NADP; NADPH; Oxalacetic acid; Oxoglutaric acid; Phosphate; Quinone; Succinic acid; Succinyl-CoA; Ubiquinol-6; Ubiquinone 6; Water; cis-Aconitic acid

## Steps
1. Water + Oxalacetic acid + Acetyl-CoA => Coenzyme A + Citric acid + Hydrogen Ion; catalyst: citrate synthase (gltA)
2. Citric acid => Water + cis-Aconitic acid; catalyst: Citrate hydro-lyase (acnB), Citrate hydro-lyase (cis-aconitate-forming) (acnA); EC 4.2.1.3
3. cis-Aconitic acid + Water => D-threo-Isocitric acid; catalyst: Citrate hydro-lyase (cis-aconitate-forming) (acnA), Citrate hydro-lyase (acnB)
4. NADP + D-threo-Isocitric acid => Oxoglutaric acid + Carbon dioxide + NADPH; catalyst: citrate dehydrogenase (icd); EC 1.1.1.42
5. Coenzyme A + Oxoglutaric acid + NAD => NADH + Succinyl-CoA + Carbon dioxide; catalyst: 2-oxoglutarate dehydrogenase (lpd, sucB, sucA); EC 1.2.4.2
6. Adenosine diphosphate + Succinyl-CoA + Phosphate => Coenzyme A + Succinic acid + Adenosine triphosphate; catalyst: succinyl-CoA synthetase (sucD, sucC); EC 6.2.1.5
7. Succinic acid + Ubiquinone 6 => Ubiquinol-6 + Fumaric acid; catalyst: succinate:quinone oxidoreductase (sdhA, sdhB, sdhD, sdhC)
8. Water + Fumaric acid => L-Malic acid; catalyst: fumarase hydratase (fumC, fumB, fumA); EC 4.2.1.2
9. L-Malic acid + NAD => NADH + Hydrogen Ion + Oxalacetic acid; catalyst: malate dehydrogenase (mdh); EC 1.1.1.37
10. Quinone + L-Malic acid => Oxalacetic acid + Hydroquinone; catalyst: Malate:quinone oxidoreductase (mqo)

## Linked pathways
ornithine metabolism (SMP00813); glycolysis and pyruvate dehydrogenase (SMP00807); Aspartate metabolism (SMP00809)

## References
PMID 13152052, PMID 3889909, PMID 3332995, PMID 9421904, PMID 1541275, PMID 9097039, PMID 8202364, PMID 9278503, PMID 16738553, PMID 9352899, PMID 3112144, PMID 8905232, PMID 6376123, PMID 6376124, PMID 6352260, PMID 3002435, PMID 9097040